AmbO5, Non-heme halogenase (MITE MITE0000548; uniprot UPI0003D883B2, genpept AHB62755.1)

Organism: Fischerella ambigua UTEX 1903
Cluster: 12-epi-hapalindole J isonitrile, ambiguine A isonitrile, ambiguine B isonitrile, ambiguine C isonitrile (MIBiG BGC0001126)
Cofactors: a-Ketoglutaric acid, Fe
C13 chlorination of hapalindole-type alkaloids.

Reaction 1: halogenation. Chlorination at the C13 position of hapalindole-type alkaloid substrates by AmbO5.
  [C-]#[N+]C1C2c3c([nH]c4ccccc34)C(C)(C)C2CCC1(C)C=C => [C-]#[N+]C1C2c3c([nH]c4ccccc34)C(C)(C)C2CC(Cl)C1(C)C=C (AmbO5 catalyses the conversion of 12-epi-fischerindole U into 12-epi-fischerindole G.)
  [C-]#[N+]C1C(c2c[nH]c3ccccc23)C(C(=C)C)CCC1(C)C=C => [C-]#[N+]C1C(c2c[nH]c3ccccc23)C(C(=C)C)CC(Cl)C1(C)C=C (AmbO5 catalyses the conversion of 12-epi-hapalindole C into 12-epi-hapalindole E. )
  [C-]#[N+]C1C2c3c[nH]c4cccc(c34)C(C)(C)C2CCC1(C)C=C => [C-]#[N+]C1C2c3c[nH]c4cccc(c34)C(C)(C)C2CC(Cl)C1(C)C=C (AmbO5 catalyses the conversion of hapalindole U into hapalindole G.) [intermediate]
  [C-]#[N+]C1C2c3c(C(C)(C)C=C)[nH]c4cccc(c34)C(C)(C)C2CCC1(C)C=C => [C-]#[N+]C1C2c3c(C(C)(C)C=C)[nH]c4cccc(c34)C(C)(C)C2CC(Cl)C1(C)C=C (AmbO5 catalyses the conversion of ambiguine H into ambiguine A.) [intermediate]
  [C-]#[N+]C1C(C)(C=C)CCC2C(C)(C)c3cccc4[nH]c(C(C)(C)C=C)c(c34)C12O => [C-]#[N+]C1C(C)(C=C)C(Cl)CC2C(C)(C)c3cccc4[nH]c(C(C)(C)C=C)c(c34)C21O (AmbO5 catalyses the conversion of ambiguine C into ambiguine B.) [intermediate]
  [C-]#[N+]C12C=CC(C)(C)c3[nH]c4cccc5c4c3C1(O)C(CCC2(C)C=C)C5(C)C => [C-]#[N+]C12C=CC(C)(C)c3[nH]c4cccc5c4c3C1(O)C(CC(Cl)C2(C)C=C)C5(C)C (AmbO5 catalyses the conversion of ambiguine L into ambiguine K.) [intermediate]
  [C-]#[N+]C12C3OC3C(C)(C)c3[nH]c4cccc5c4c3C1(O)C(CCC2(C)C=C)C5(C)C => [C-]#[N+]C12C3OC3C(C)(C)c3[nH]c4cccc5c4c3C1(O)C(CC(Cl)C2(C)C=C)C5(C)C (AmbO5 catalyses the conversion of ambiguine I into ambiguine E.) [intermediate]
  reaction SMARTS: [#6:1]1:[#6:2]:[#6:3]:[#6:4]2:[#7:5]:[#6:6]:[#6:7](-[#6:8]3-[#6:9](-[#7;+:10]#[#6;-:11])-[#6:12](-[#6:13]=[#6:14])(-[#6:15])-[#6:16]-[#6:17]-[#6:18]-3-[#6:22](-[#6:19])~[#6:23]):[#6:20]:2:[#6:21]:1>>[#6:1]1:[#6:2]:[#6:3]:[#6:4]2:[#7:5]:[#6:6]:[#6:7](-[#6:8]3-[#6:9](-[#7;+:10]#[#6;-:11])-[#6:12](-[#6:13]=[#6:14])(-[#6:15])-[#6:16](-[Cl])-[#6:17]-[#6:18]-3-[#6:22](-[#6:19])~[#6:23]):[#6:20]:2:[#6:21]:1
  evidence: Heterologous expression, In vitro assay; doi:10.1002/anie.201601447

References: doi:10.1002/anie.201601447